MNXR173993: monoglyceride acyltransferase

Reaction: DIACYLGLYCEROL (MNXM1108365) + CoA (MNXM727276) = ACYL-COA (MNXM491059) + CPD-409 (MNXM507034)
Not balanced or not checked.
Compounds:
- DIACYLGLYCEROL (MNXM1108365; seedM:cpd26855), C5H6O5*2, charge 0, SMILES [*]C(=O)OCC(CO)OC([*])=O
- CoA (MNXM727276; chebi:57287), C21H32N7O16P3S, charge -4, SMILES CC(C)(COP(=O)([O-])OP(=O)([O-])OC[C@H]1O[C@@H](N2C=NC3=C2N=CN=C3N)[C@H](O)[C@@H]1OP(=O)([O-])[O-])[C@@H](O)C(=O)NCCC(=O)NCCS
- ACYL-COA (MNXM491059; seedM:cpd22234), C22H31N7O17P3S*, charge -4, SMILES [*]C(=O)SCCNC(=O)CCNC(=O)[C@H](O)C(C)(C)COP(=O)([O-])OP(=O)([O-])OC[C@H]1O[C@@H](N2C=NC3=C(N)N=CN=C32)[C@H](O)[C@@H]1OP(=O)([O-])[O-]
- CPD-409 (MNXM507034; seedM:cpd24466), C4H7O4*, charge 0, SMILES [*]C(=O)OC(CO)CO
EC numbers: 2.3.1.22 (2-acylglycerol O-acyltransferase)

The same reaction in each source database:
- ModelSEED rxn17383 (monoglyceride acyltransferase; 2-ACYLGLYCEROL-O-ACYLTRANSFERASE-RXN.c; 2-acylglycerol O-acyltransferase; acyl coenzyme A-monoglyceride acyltransferase; acyl-CoA:2-acylglycerol O-acyltransferase; acylglycerol palmitoyltransferase; monoacylglycerol acyltransferase): ACYL-COA + CPD-409 = CoA + DIACYLGLYCEROL
